MNXR202854: reaction in the MetaNetX namespace

Reaction: L-alanine + S-sulfanyl-L-cysteine = 2 L-cysteine
Mass and charge balanced.
Compounds:
- L-alanine (MNXM1105732; chebi:57972), C3H7NO2, charge 0, SMILES C[C@H]([NH3+])C(=O)[O-]
- S-sulfanyl-L-cysteine (MNXM735173; chebi:58591), C3H7NO2S2, charge 0, SMILES [NH3+][C@@H](CSS)C(=O)[O-]
- L-cysteine (MNXM738068; chebi:35235), C3H7NO2S, charge 0, SMILES [NH3+][C@@H](CS)C(=O)[O-]

The same reaction in each source database:
- Rhea 78543: 2 L-cysteine = S-sulfanyl-L-cysteine + L-alanine
